# The P7 Phage Holin LydD (LydD) Family (TC 1.E.64)

Transporter Classification Database family. Class 1: Channels/Pores; subclass 1.E: Holins. 23 transport systems.

1.E.64.1.1  Enterobacterial phage P7 holin, LydD of 84 aas and 2 TMSs .
  Example: LydD holin of Phage P7
  Substrates: molecule
  Protein: Q1MVN4 - LydD - Enterobacteria phage P7 - 2 TMS

1.E.64.1.2  Holin of 84 aas and 2 TMSs.
  Example: Holin of Pantoea sp. PSNIH6
  Protein: WP_233215890.1 - holin - Pantoea sp. PSNIH6 - 2 TMS

1.E.64.1.3  Uncharacterized putative holin of 71 aas and 2 TMSs. This protein is 92% identical to a putative holin of 70 aas and 2 TMSs from Aeromonas phage vB_AsaM-56.
  Example: UP of Aeromonas phage 2_D05
  Protein: YP_010052889.1 - hypothetical protein KE335_gp02 - Aeromonas phage 2_D05 - 2 TMS

1.E.64.1.4  Uncharacterized protein of 77 aas and 2 TMSs. This protein interconnects 1.E.64.1, 1.E.64.2 and 1.E.53.2.6.
  Example: UP of Methylobacterium sp. WL12
  Protein: TXM74147.1 - hypothetical protein FV226_07675 - Methylobacterium sp. WL12 - 2 TMS

1.E.64.1.5  Uncharacterized protein of 68 aas and 2 TMSs.
  Example: UP of Mesorhizobium sp. (plant metagenome)
  Protein: RWH17216.1 - MAG: hypothetical protein EOQ76_30370 - Mesorhizobium sp. - 2 TMS

1.E.64.2.1  Uncharacterized putative holin of 73 aas and 2 TMSs.
  Example: Putative holin of Hyphomicrobiales bacterium
  Protein: MBN9047003.1 - Length: - Hyphomicrobiales bacterium

1.E.64.2.2  Uncharacterized protein of 73 aas and 2 TMSs.
  Example: UP of Rhizobium leguminosarum
  Protein: QND42807.1 - hypothetical protein HB770_18510 - Rhizobium leguminosarum bv. viciae - 2 TMS

1.E.64.2.3  Uncharacterized protein, putative holin of 77 aas and 2 TMSs.
  Example: UP of Pleomorphomonas carboxyditropha
  Protein: WP_100083435.1 - hypothetical protein - Pleomorphomonas carboxyditropha - 2 TMS

1.E.64.2.4  Uncharacterized protein of 72 aas and 2 TMSs.
  Example: UP of Achromobacter pulmoni
  Protein: WP_175134354.1 - hypothetical protein - Achromobacter pulmonis - 2 TMS

1.E.64.2.5  Fusion protein with a holin domain at the N-terminus and a lysozyme domain at the C-terminus. The holin domain includes 2 TMSs, while there is a single TMS at the N-terminus of the lysozyme domain.
  Example: Holin-Lysozyme fusion protein of Leisingera daeponensis
  Protein: WP_222503999.1 - lysozyme - Leisingera daeponensis - 3 TMS

1.E.64.2.6  Uncharacterized protein of 77 aas asnd 2 TMSs.
  Example: UP of Pseudomonas sp. GV047
  Protein: WP_108574100.1 - hypothetical protein - Pseudomonas sp. GV047 - 2 TMS

1.E.64.2.7  Putative class II holin of 69 aas and 2 TMSs.
  Example: Holin of Alteromonas phage vB_AmeP_R8W
  Substrates: protein
  Protein: QPI17706.1 - putative class II holin - Alteromonas phage vB_AmeP_R8W - 2 TMS

1.E.64.3.1  Holin of Acinetobacter phage Loki of 80 aas and 2 TMSs.
  Example: Holin of Acinetobacter baumannii phage Loki
  Substrates: protein
  Protein: YP_009626235.1 - holin - Acinetobacter phage Loki - 2 TMS

1.E.64.3.2  Burkholderia phage BcepNazgul holin of 127 aas and 3 TMSs.
  Example: Holin of Burkholderia phage BcepNazgul
  Substrates: protein
  Protein: NP_918972.1 - holin - Burkholderia phage BcepNazgul - 3 TMS

1.E.64.3.3  Uncharacterized protein of 93 aas and 2 probable TMSs.
  Example: UP of Achromobacter dolens
  Protein: WP_175142697.1 - hypothetical protein - Achromobacter dolens - 1 TMS

1.E.64.3.4  Putative holin of 79 aas and 2 TMSs. This protein is 86% idetical and the same length as the holin from phage vB_SenS_ST1UNAM which has lytic activity against Salmonella typhimurium (Rodea M et al. 2024).
  Example: Holin of Salmonella phage Akira
  Protein: YP_010053991.1 - holin - Salmonella phage Akira - 2 TMS

1.E.64.3.5  Putative holin of 114 aas and 3 TMSs.
  Example: Holin of Klebsiella oxytoca
  Protein: WP_211813489.1 - hypothetical protein - Klebsiella oxytoca - 3 TMS

1.E.64.3.6  Uncharacterized protein of 90 aas and 2 TMSs.
  Example: UP of Acinetobacter baumannii
  Protein: WP_202050076.1 - hypothetical protein - Acinetobacter baumannii - 2 TMS

1.E.64.3.7  Uncharacterized protein (putative holn) of 88 aas and 2 TMSs.
  Example: UP of Cupriavidus alkaliphilus
  Protein: WP_183291584.1 - hypothetical protein - Cupriavidus alkaliphilus - 2 TMS

1.E.64.3.8  Uncharacterized protein of 90 aas and 2 TMSs.
  Example: UP of Sphingomonas sp. RIT328
  Protein: WP_051583161.1 - hypothetical protein - Sphingomonas sp. RIT328 - 2 TMS

1.E.64.3.9  Uncharacterized protein of 87 aas and 2 TMSs.
  Example: UP of Achromobacter marplatensis (Achromobacter spiritinus)
  Protein: WP_006225465.1 - hypothetical protein - Achromobacter marplatensis - 2 TMS

1.E.64.3.10  Uncharacterized protein of 84 aas and 2 TMSs.
  Example: UP of Zavarzinia aquatilis
  Protein: WP_109904170.1 - hypothetical protein - Zavarzinia aquatilis - 2 TMS

1.E.64.3.11  Holin of 79 aas and 2 TMSs. It is from a phage of the order Magrovirales, a lineage of Poseidoniales viruses, and identified a novel group of viruses distinct from Magrovirales (Prabhu et al. 2025).
  Example: Holin of a Magrovirales virus
  Protein: WPJ20683.1 - holin - Acinetobacter phage vB_AbaM_AB4P2 - 2 TMS